enabled by mir103 Drer
GO-CAM causal activity model. Organism: Danio rerio.

Activities:
1. activity of dre-mir-103 [genetic interaction: PMID 32334837]
   part of: Kupffer's vesicle development [PMID 32334837]

2. activity of dre-mir-107 [genetic interaction: PMID 32334837]
   part of: Kupffer's vesicle development [PMID 32334837]

3. activity of mir107b [genetic interaction: PMID 32334837]
   part of: Kupffer's vesicle development [PMID 32334837]

4. activity of dre-mir-103 [genetic interaction: PMID 32334837]
   part of: cilium assembly [PMID 32334837]

5. activity of dre-mir-107 [genetic interaction: PMID 32334837]
   part of: cilium assembly [PMID 32334837]

6. activity of mir107b [genetic interaction: PMID 32334837]
   part of: cilium assembly [PMID 32334837]

Gene products: dre-mir-103, dre-mir-107, mir107b